MNXR174670: Mg2+-ATPase

Reaction: H(+) [side 1] + ADP [side 1] + 1,2-dioctadecanoyl-sn-glycero-3-phosphate [side 2] + phosphate [side 1] = ATP [side 1] + 1,2-dioctadecanoyl-sn-glycero-3-phosphate [side 1] + H2O [side 1]
Mass and charge balanced. Transport between compartments.
Compounds:
- H(+) (MNXM1; mnx:PROTON), H, charge 1, SMILES [H+]
- ADP (MNXM40333; chebi:456216), C10H12N5O10P2, charge -3, SMILES NC1=NC=NC2=C1N=CN2[C@@H]1O[C@H](COP(=O)([O-])OP(=O)([O-])[O-])[C@@H](O)[C@H]1O
- 1,2-dioctadecanoyl-sn-glycero-3-phosphate (MNXM737490; chebi:82921), C39H75O8P, charge -2, SMILES CCCCCCCCCCCCCCCCCC(=O)OC[C@H](COP(=O)([O-])[O-])OC(=O)CCCCCCCCCCCCCCCCC
- phosphate (MNXM9; chebi:43474), HO4P, charge -2, SMILES [H]OP(=O)([O-])[O-]
- ATP (MNXM3; chebi:30616), C10H12N5O13P3, charge -4, SMILES NC1=NC=NC2=C1N=CN2[C@@H]1O[C@H](COP(=O)([O-])OP(=O)([O-])OP(=O)([O-])[O-])[C@@H](O)[C@H]1O
- H2O (WATER; mnx:WATER), H2O, charge 0, SMILES [H]O[H]
EC numbers: 3.6.3.1 (Transferred entry: 7.6.2.1)

The same reaction in each source database:
- ModelSEED rxn18344 (Mg2+-ATPase; 3.6.3.1-RXN.ce.metaexp.CPD0-1423_CPD0-1423; ATP phosphohydrolase (phospholipid-flipping); aminophospholipid-transporting ATPase; flippase; phospholipid-translocating ATPase): H2O [inside] + ATP [inside] + distearoyl phosphatidate [inside] = ADP [inside] + Phosphate [inside] + H+ [inside] + distearoyl phosphatidate [outside]
